Target family: M49: Dipeptidyl-peptidase III
Class: enzyme

Members:
- dipeptidyl peptidase 3: DPP3 (dipeptidyl peptidase 3)